Reaction: ATP + L-Glutamine + tRNA(Asp) <-> Diphosphate + AMP + L-Glutaminyl-tRNA(Asp) (SABIO-RK)

Escherichia coli: Ligases forming aminoacyl-tRNA and related compounds (EC 6.1.1), gluQ (P27305). Source: Crystal structure of glutamyl-queuosine tRNAAsp synthetase complexed with L-glutamate: structural elements mediating tRNA-independent activation of glutamate and glutamylation of tRNAAsp anticodon (PMID 18602926).
  - ATP + L-Glutamine + tRNA(Asp) => Diphosphate + L-Glutaminyl-tRNA(Asp) + AMP; Kd(L-Glutamine) 0.0081 M, concentration(L-Glutamine) 0 to 0.017 M, concentration(Enzyme) 2e-06 M
  - ATP + tRNA(Asp) + L-Glutamine => AMP + L-Glutaminyl-tRNA(Asp) + Diphosphate; concentration(ATP) 0.001 M, concentration(L-Glutamine) 0 to 0.005 M, concentration(Enzyme) 2e-06 M, Kd(L-Glutamine) 0.0061 M